Class: transporter

Ligands:
- Approved drug: vigabatrin (inhibitor, inhibition, non-selective; pIC50 2.1; human; PMID 9349821)

Target: Vesicular inhibitory amino acid transporter
Family: SLC32 vesicular inhibitory amino acid transporter
Genes: human SLC32A1; mouse Slc32a1; rat Slc32a1